GDPD5 (glycerophosphodiester phosphodiesterase domain containing 5)
Signalling relations curated in SPIKE. Organism: Homo sapiens.

Interacts with: PRDX1 (IP) [PMID 19766572]